Pathway figure: KA receptors contributes to the regulation of synaptic transmission and presynaptic LTP in cingulate cortex
Paper: Cortical kainate receptors and behavioral anxiety. Min Zhuo. Mol Brain. 2017;10:16. PMC5437545, Fig. 4
Automatic matches of the figure's words to Homo sapiens gene names (unchecked): GRIK1, HSD17B12, GRIK2, GABRA2, GABRP, GABRR2, GABRQ, GABRG3, PRKAR1B, GABRR1, GABRG2, GABRA1, PRKACA, GABRA3, GABRR3, GABRG1, PRKAR1A, NBPF10, GABRA4, PRKAR2A, PRKAR2B, GABRB3, GABRB2, PRKACG, GABRD, GABRE, PRKACB, GABRA6, GABRA5, GABRB1

Caption: KA receptors contributes to the regulation of synaptic transmission and presynaptic LTP in cingulate cortex. At excitatory synapses in the ACC (left side, lower panel), glutamate mediates excitatory transmission, and postsynaptic KA receptors (GluK1 and 2) mediate some of postsynaptic response in addition to AMPA receptors. GluK1 containing KA receptors also locate at presynaptic terminals, and its activation contributes to presynaptic form of LTP. The presynaptic Ca2+ influx via GluK1 KARs leads to activation of the AC1-PKA pathway, which then results in modulation of HCN channels resulting in a long-lasting increase in glutamate release. At inhibitory synapses in the ACC (left side, top panel), presynaptic GluK1 KA receptors also regulate the release of GABA in a biphasic manner. The exact signaling mechanism remains to be investigated though
